Compound: Nafenopin
KEGG compound C11371

## Properties
* Formula: C20H22O3
* Exact mass: 310.1569
* Mol weight: 310.39

## Pathways
* Chemical carcinogenesis - receptor activation (map05207)

## Comment
* Same as: D05102

## Cross-references
* CAS: 3771-19-5
* PubChem: 13545
* ChEBI: 7449 77649
* NIKKAJI: J8.248A
